Cell wall polysaccharide biosynthesis: steps and enzymes across species

Class: Cell wall biogenesis. Curated in 16 organisms.

Members:
- Galactan 5-O-arabinofuranosyltransferase (EC 2.4.2.46), 6 proteins: Adds an alpha-D-arabinofuranosyl group from trans,octacis-decaprenylphospho-beta-D-arabinofuranose at the 5-O-position of the eighth, tenth and twelfth galactofuranose unit of the galactofuranan chain of [beta-D-galactofuranosyl-(1->5)-beta-D-galactofuranosyl-(1->6)]14-beta-D-galactofuranosyl-(1->5)-beta-D-galactofuranosyl-(1->4)-alpha-L-rhamnopyranosyl-(1->3)-N-acetyl-alpha-D-glucosaminyl-diphospho-trans,octacis-decaprenol.
- Alpha-(1->3)-arabinofuranosyltransferase (EC 2.4.2.47), 6 proteins: Adds an alpha-D-arabinofuranosyl group from trans,octacis-decaprenylphospho-beta-D-arabinofuranose at the 3-O-position of an alpha-(1->5)-arabinofuranan chain attached to a beta-(1->5)-galactofuranan chain.
- Decaprenyl-phosphate phosphoribosyltransferase (EC 2.4.2.45), 4 proteins: trans,octa-cis-decaprenyl phosphate + 5-phospho-alpha-D-ribose 1-diphosphate + H(+) = trans,octa-cis-decaprenylphospho-beta-D-ribofuranose 5-phosphate + diphosphate
- Decaprenylphosphoryl-2-keto-beta-D-erythro-pentose reductase (EC 1.1.1.333), 4 proteins: trans,octa-cis-decaprenylphospho-beta-D-arabinofuranose + NAD(+) = trans,octa-cis-decaprenylphospho-beta-D-erythro-pentofuranosid-2-ulose + NADH + H(+)
- Decaprenyl-phosphate N-acetylglucosaminephosphotransferase (EC 2.7.8.35), 4 proteins: trans,octa-cis-decaprenyl phosphate + UDP-N-acetyl-alpha-D-glucosamine = N-acetyl-alpha-D-glucosaminyl-1-diphospho-trans,octa-cis-decaprenol + UMP
- Peptidoglycan L,D-endopeptidase MepK (EC 3.4.-.-), 4 proteins
- Murein DD-endopeptidase MepS/Murein LD-carboxypeptidase (EC 3.4.-.-, 3.4.17.13), 4 proteins: N-acetyl-D-glucosaminyl-N-acetylmuramoyl-L-alanyl-meso-2,6-diaminoheptanedioyl-D-alanine + H2O = N-acetyl-D-glucosaminyl-N-acetylmuramoyl-L-alanyl-meso-2,6-diaminoheptanedioate + D-alanine
- Decaprenylphosphoryl-5-phosphoribose phosphatase (EC 3.1.3.111), 3 proteins: trans,octa-cis-decaprenylphospho-beta-D-ribofuranose 5-phosphate + H2O = trans,octa-cis-decaprenylphospho-beta-D-ribofuranose + phosphate
- Decaprenylphosphoryl-beta-D-ribose oxidase (EC 1.1.98.3), 3 proteins: trans,octa-cis-decaprenylphospho-beta-D-ribofuranose + FAD + H(+) = trans,octa-cis-decaprenylphospho-beta-D-erythro-pentofuranosid-2-ulose + FADH2
- Galactofuranosyltransferase GlfT1 (EC 2.4.1.287), 3 proteins: alpha-L-rhamnosyl-(1->3)-N-acetyl-alpha-D-glucosaminyl-diphospho-trans,octa-cis-decaprenol + 2 UDP-alpha-D-galactofuranose = beta-D-galactofuranosyl-(1->5)-beta-D-galactofuranosyl-(1->4)-alpha-L-rhamnosyl-(1->3)-N-acetyl-alpha-D-glucosaminyl-diphospho-trans,octa-cis-decaprenol + 2 UDP + 2 H(+)
- Murein DD-endopeptidase MepM (EC 3.4.24.-), 3 proteins
- Terminal beta-(1->2)-arabinofuranosyltransferase (EC 2.4.2.-), 2 proteins
- Galactofuranosyltransferase GlfT2 (EC 2.4.1.288), 2 proteins: beta-D-galactofuranosyl-(1->5)-beta-D-galactofuranosyl-(1->4)-alpha-L-rhamnosyl-(1->3)-N-acetyl-alpha-D-glucosaminyl-diphospho-trans,octa-cis-decaprenol + 28 UDP-alpha-D-galactofuranose = [beta-D-galactofuranosyl-(1->5)-beta-D-galactofuranosyl-(1->6)]14-beta-D-galactofuranosyl-(1->5)-beta-D-galactofuranosyl-(1->4)-alpha-L-rhamnopyranosyl-(1->3)-N-acetyl-alpha-D-glucosaminyl-diphospho-trans,octa-cis-decaprenol + 28 UDP + 28 H(+)
- UDP-galactopyranose mutase (EC 5.4.99.9), 2 proteins: UDP-alpha-D-galactose = UDP-alpha-D-galactofuranose
- Probable UDP-arabinose 4-epimerase 3 (EC 5.1.3.5), 2 proteins: UDP-beta-L-arabinopyranose = UDP-alpha-D-xylose
- Bifunctional UDP-glucose 4-epimerase and UDP-xylose 4-epimerase 1 (EC 5.1.3.2, 5.1.3.5), 2 proteins: UDP-alpha-D-glucose = UDP-alpha-D-galactose; UDP-beta-L-arabinopyranose = UDP-alpha-D-xylose
- Alpha-(1->6)-mannopyranosyltransferase B (EC 2.4.1.-), 1 protein
- Arabinogalactan biosynthesis recruiting protein Mb3818, 1 protein
- Arabinogalactan biosynthesis recruiting protein ML0110, 1 protein
- Arabinogalactan biosynthesis recruiting protein MT3897, 1 protein
- Arabinogalactan biosynthesis recruiting protein Rv3789, 1 protein
- Ribose-phosphate pyrophosphokinase (EC 2.7.6.1), 1 protein: D-ribose 5-phosphate + ATP = 5-phospho-alpha-D-ribose 1-diphosphate + AMP + H(+)
- Putative UDP-arabinose 4-epimerase 2 (EC 5.1.3.5), 1 protein: UDP-beta-L-arabinopyranose = UDP-alpha-D-xylose
- Putative UDP-arabinose 4-epimerase 4 (EC 5.1.3.5), 1 protein: UDP-beta-L-arabinopyranose = UDP-alpha-D-xylose
- UDP-arabinose 4-epimerase 1 (EC 5.1.3.5), 1 protein: UDP-beta-L-arabinopyranose = UDP-alpha-D-xylose
- Bifunctional UDP-glucose 4-epimerase and UDP-xylose 4-epimerase 3 (EC 5.1.3.2, 5.1.3.5), 1 protein: UDP-alpha-D-glucose = UDP-alpha-D-galactose; UDP-beta-L-arabinopyranose = UDP-alpha-D-xylose
- Probable UDP-arabinose 4-epimerase 1 (EC 5.1.3.5), 1 protein: UDP-beta-L-arabinopyranose = UDP-alpha-D-xylose
- Probable UDP-arabinose 4-epimerase 2 (EC 5.1.3.5), 1 protein: UDP-beta-L-arabinopyranose = UDP-alpha-D-xylose
- Murein DD-endopeptidase MepH (EC 3.4.-.-), 1 protein
- Probable peptidoglycan L,D-endopeptidase MepK (EC 3.4.-.-), 1 protein
- L-glutamate:UDP-4-keto-6-deoxy-HexNAc C''-4-aminotransferase (EC 2.6.1.92), 1 protein: UDP-2-acetamido-4-amino-2,4,6-trideoxy-alpha-D-galactose + 2-oxoglutarate = UDP-2-acetamido-2,6-dideoxy-alpha-D-xylo-hex-4-ulose + L-glutamate; UDP-4-amino-alpha-D-fucose + 2-oxoglutarate = UDP-4-dehydro-6-deoxy-alpha-D-glucose + L-glutamate; UDP-4-amino-4-deoxy-beta-L-arabinose + 2-oxoglutarate = UDP-beta-L-threo-pentopyranos-4-ulose + L-glutamate; UDP-4-amino-4,6-dideoxy-N-acetyl-beta-L-altrosamine + 2-oxoglutarate = UDP-2-acetamido-2,6-dideoxy-beta-L-arabino-hex-4-ulose + L-glutamate
- UDP-2-acetamido-4-amino-2,4,6-trideoxy-alpha-D-galactose--2-oxoglutarate ligase (EC 6.3.2.65), 1 protein: UDP-2-acetamido-4-amino-2,4,6-trideoxy-alpha-D-galactose + 2-oxoglutarate + ATP = UDP-yelosamine + ADP + phosphate + H(+); UDP-4-amino-alpha-D-fucose + 2-oxoglutarate + ATP = UDP-yelose + ADP + phosphate + H(+); UDP-4-amino-4-deoxy-beta-L-arabinose + 2-oxoglutarate + ATP = UDP-aravonose + ADP + phosphate + H(+); UDP-4-amino-4,6-dideoxy-N-acetyl-beta-L-altrosamine + 2-oxoglutarate + ATP = UDP-solosamine + ADP + phosphate + H(+)
- Undecaprenyl-phosphate alpha-N-acetylglucosaminyl 1-phosphate transferase (EC 2.7.8.33), 1 protein: di-trans,octa-cis-undecaprenyl phosphate + UDP-N-acetyl-alpha-D-glucosamine = N-acetyl-alpha-D-glucosaminyl-di-trans,octa-cis-undecaprenyl diphosphate + UMP
